Acinetobacter phage putative endonuclease subunit
KEGG ortholog K27723
